Reaction: NAD+ + R-(-)-2-Pentanol <-> NADH + H+ + 2-Pentanone (SABIO-RK)

Drosophila lebanonensis: alcohol dehydrogenase (EC 1.1.1.1).
  - NAD+ + R-(-)-2-Pentanol => 2-Pentanone + NADH + H+; recombinant; pH 9.5, 23.5 °C; kcat/Km(R-(-)-2-Pentanol) 2.71e+04 M^-1 s^-1, Km(R-(-)-2-Pentanol) 0.00028 M, concentration(R-(-)-2-Pentanol) 5e-05 to 0.1 M, concentration(NAD+) 0.0005 M, kcat 7.6 s^-1